MNXR172707: L-iditol 2-dehydrogenase

Reaction: NADH + Unknown = erythro-1,2,3-Octanetriol + NAD(+)
Not balanced or not checked.
Compounds:
- NADH (MNXM10; chebi:57945), C21H27N7O14P2, charge -2, SMILES NC(=O)C1=CN([C@@H]2O[C@H](COP(=O)([O-])OP(=O)([O-])OC[C@H]3O[C@@H](N4C=NC5=C4N=CN=C5N)[C@H](O)[C@@H]3O)[C@@H](O)[C@H]2O)C=CC1
- Unknown (MNXM1104963; sabiorkM:7)
- erythro-1,2,3-Octanetriol (MNXM1100112; sabiorkM:30847)
- NAD(+) (MNXM8; chebi:57540), C21H26N7O14P2, charge -1, SMILES NC(=O)C1=CC=C[N+]([C@@H]2O[C@H](COP(=O)([O-])OP(=O)([O-])OC[C@H]3O[C@@H](N4C=NC5=C4N=CN=C5N)[C@H](O)[C@@H]3O)[C@@H](O)[C@H]2O)=C1
EC numbers: 1.1.1.14 (L-iditol 2-dehydrogenase)

The same reaction in each source database:
- SABIO-RK 14900: NAD+ + erythro-1,2,3-Octanetriol = Unknown + NADH + H+
